Relations of Homo sapiens ALG6 in Comparative Toxicogenomics Database, through Pathway Commons

ALG6 is affected by (-)-epigallocatechin 3-gallate [PMID 22079256]; Enterolactone [PMID 19167446]; N(alpha)-methyl-L-tryptophan [PMID 31054353]; Resveratrol [PMID 23557933]; aflatoxin M1 [PMID 30928695]; aristolochic acid A [PMID 33212167]; cadmium atom [PMID 35301059]; cannabidiol [PMID 33244087]; cisplatin [PMID 27392435]; copper(II) sulfate [PMID 19549813]; coumestrol [PMID 19167446]; cyclosporin A [PMID 20106945]; dicrotophos [PMID 28302478]; ethanol [PMID 29432896]; ivermectin [PMID 32959892]; leflunomide [PMID 28988120]; potassium chromate [PMID 22079256]; quercetin [PMID 21632981]; temozolomide [PMID 31758290]; trichostatin A [PMID 28542535]; valproic acid [PMID 25979313].